kanamycin kinase (EC 2.7.1.95): catalytic mechanism

Aminoglycosides are potent antibiotics which bind to the prokaryotic 16S ribosomal subunit, inhibiting protein synthesis. Resistance to these antibiotics however has developed in many bacterial species due to the enzyme aminoglycoside kinase which is able to catalyse the phosphorylation of the aminoglycoside resulting in its inactivation. Kinetic and structural studies of this enzyme therefore are vital in prevention and understanding of antibiotic resistance. The enzyme shows structural alignment, despite very low sequence conservation, to eukaryotic protein kinases indicating a possible evolutionary relationship.
Reference protein: Aminoglycoside 3'-phosphotransferase, aphA (P0A3Y5) of Enterococcus faecalis (Streptococcus faecalis)
Reaction: kanamycin A(4+) (CHEBI:58214) + ATP(4-) (CHEBI:30616) => ADP(3-) (CHEBI:456216) + kanamycin A 3'-phosphate(2+) (CHEBI:57909) + hydron (CHEBI:15378)

Mechanism proposal 1 (rating 3 of 3): Nucleophilic attack on the gamma phosphate of ATP by the 3' or 5' OH group of the substrate allows formation of a pentavalent phosphate transition state which collapses to release the products. In order to accelerate this the deprotonation of the OH group is accomplished by Asp 190 and the transition state is stabilised by contact with Lys 44.
Step 1. 
Chemical components: proton transfer, bimolecular nucleophilic substitution
References: Structure of an Enzyme Required for Aminoglycoside Antibiotic Resistance Reveals Homology to Eukaryotic Protein Kinases (PMID:9200607); doi:10.2741/Wright; Insight into the mechanism of chemical modification of antibacterial agents by antibiotic resistance enzyme O-phosphotransferase-IIIA. (PMID:27495974); doi:10.1021/bi0256680

Catalytic residues:
- Asp208 (Asp208 in PDB 1l8t chain A, CATH 3.90.1200.10): metal ligand
- Asn195 (Asn195 in PDB 1l8t chain A, CATH 3.90.1200.10): metal ligand
- Lys44 (Lys44 in PDB 1l8t chain A, CATH 3.30.200.20): electrostatic stabiliser, polar interaction
- Asp190 (Asp190 in PDB 1l8t chain A, CATH 3.90.1200.10): proton acceptor, proton shuttle (general acid/base)
